LATS2: pathway-derived functional interactions
Reactome functional interaction network. Organism: Homo sapiens.

- LATS2 acts on [catalysis] WWTR1, YAP1.
- LATS2 inhibits (-) and is acted on by [activation, inhibition] AR.
- LATS2 is acted on by [activation] AMOT, AMOTL1, AMOTL2.
- LATS2 is acted on by [catalysis] SAV1, STK3, STK4.
- LATS2 is functionally linked, without direction, to [same complex, shared input] MOB1A, MOB1B, NPHP4, WWC1.